acyl-lipid omega-(9-4) desaturase
KEGG ortholog K21706
Symbol: DES
EC: 1.14.19.12

Functional classification:
KEGG Orthology (KO) > Not Included in Pathway or Brite > Unclassified: metabolism > Enzymes with EC numbers
Enzymes > 1. Oxidoreductases > 1.14  Acting on paired donors, with incorporation or reduction of molecular oxygen > 1.14.19  With oxidation of a pair of donors resulting in the reduction of O2 to two molecules of water > 1.14.19.12  acyl-lipid omega-(9-4) desaturase

References:
Kajikawa M et al. A front-end desaturase from Chlamydomonas reinhardtii produces pinolenic and coniferonic acids by omega13 desaturation in methylotrophic yeast and tobacco. Plant Cell Physiol 47:64-73 (2006) doi:10.1093/pcp/pci224
